Organism: Homo sapiens
EC: 2.3.1.-
Location: Endoplasmic reticulum membrane; Multi-pass membrane protein
General function: Cell wall/membrane/envelope biogenesis
Specific function: Catalyzes N-terminal palmitoylation of SHH; which is required for SHH signaling. May bind GTP
Domains: MBOAT (PF03062)

Associated metabolites
Guanosine triphosphate

References
PMID 14702039, PMID 15489334, PMID 16710414, PMID 17974005, PMID 11160356, PMID 11486055

Protein: Protein-cysteine N-palmitoyltransferase HHAT (gene HHAT, UniProt Q5VTY9, HMDBP08448, locus 1q32); also called Hedgehog acyltransferase, MART-2, Melanoma antigen recognized by T-cells 2, Skinny hedgehog protein 1